MNXR201999: sterol 27-beta-glucosyltransferase

Reaction: UDP (MNXM1102128) + 5alpha,6beta,17alpha-trihydroxywithanolide 27-O-beta-D-glucoside (MNXM1378063) + H(+) (MNXM1) = UDP-alpha-D-glucose (MNXM1364019) + 5alpha,6beta,17alpha,27-tetrahydroxywithanolide (MNXM1378062)
Mass and charge balanced.
EC numbers: 2.4.1.385 (sterol 27-beta-glucosyltransferase)

The same reaction in each source database:
- Rhea 73855: 5alpha,6beta,17alpha,27-tetrahydroxywithanolide + UDP-alpha-D-glucose = 5alpha,6beta,17alpha-trihydroxywithanolide 27-O-beta-D-glucoside + UDP + H(+)
